Fenethazine H1-Antihistamine Action
Source: PathBank, through Pathway Commons. Organism: Homo sapiens.
Pathway Commons derived these pairs by rule from the database's reactions. Any PMIDs belong to those reactions, and may not test the pair.

Relations between its molecules:
- histamine affects HRH1 [PMID 2419744, 11238657, 12147327, 16354729, 18360087, 23333628].
- 1-phosphatidyl-1D-myo-inositol 4,5-bisphosphate is consumed under control of PLCB1 [PMID 11672421, 11752597, 15219998, 15343367, 17376402].
- 1-phosphatidyl-1D-myo-inositol 4,5-bisphosphate is used to produce 1D-myo-inositol 1,4,5-trisphosphate [PMID 7486687, 10579907, 11399424, 11672421, 11752597, 13678960 and 5 more]; 1,2-diacyl-sn-glycerol.
- PLCB1 controls production of 1D-myo-inositol 1,4,5-trisphosphate [PMID 1319997, 1328213, 1708307, 2558572, 3144974, 7683662 and 35 more]; 1,2-diacyl-sn-glycerol [PMID 1333955, 1374290, 1376928, 1599430, 1644792, 1705565 and 20 more].
- ITPR1 controls transport of the chemical calcium(2+) [PMID 1693919, 11413485, 12471263, 15545263, 16920709, 17429043 and 5 more].
- Found in complexes with one another: GNAQ, GNB1, GNG2, HRH1 [PMID 7972043, 9238069, 10518015, 15004227, 15782186, 16099817 and 3 more].
- GNAQ interacts with PLCB1 [PMID 11753430, 12193606, 16754659].
- NFKB1 interacts with PRKCB.

Genes (8): GNAQ, GNB1, GNG2, HRH1, ITPR1, NFKB1, PLCB1, PRKCB
Small molecules (5): 1,2-diacyl-sn-glycerol; 1-phosphatidyl-1D-myo-inositol 4,5-bisphosphate; 1D-myo-inositol 1,4,5-trisphosphate; calcium(2+); histamine